Compound: Ribostamycin
KEGG compound C01759
Also called: Vistamycin

Properties:
* Formula: C17H34N4O10
* Exact mass: 454.2275
* Mol weight: 454.47

Reactions:
* 5''-Phosphoribostamycin + H2O <=> Ribostamycin + Orthophosphate (R08899, EC 3.1.3.88)
* UDP-N-acetyl-alpha-D-glucosamine + Ribostamycin <=> UDP + 2'''-N-Acetyl-6'''-deamino-6'''-hydroxyneomycin C (R08900, EC 2.4.1.285)
* 4-(gamma-L-Glutamylamino)-(2S)-2-hydroxybutanoyl-[acp] + Ribostamycin <=> Acyl-carrier protein + gamma-L-Glutamyl-butirosin B (R08909, EC 2.3.2.19)
* Ribostamycin + NAD+ <=> 3''-Oxoribostamycin + NADH + H+ (R11265, EC 1.1.1.-)

Pathways:
* Neomycin, kanamycin and gentamicin biosynthesis (map00524)
* Biosynthesis of secondary metabolites (map01110)

Comment:
* Same as: D08478

Cross-references:
* CAS: 25546-65-0
* PubChem: 4892
* ChEBI: 45257
* KNApSAcK: C00018782
* PDB-CCD: RIO[PDBj]
* J-GLOBAL: J20.066B
